Pathway figure: RAGE pathway and its effects
Paper: Targeting the AGEs-RAGE axis: pathogenic mechanisms and therapeutic interventions in diabetic wound healing. Haohui Lin, et al. Front Med (Lausanne). 2025;12(NA). PMC12488618, F2
Text mining of the figure suggests these Homo sapiens genes: CDC42, RAC1, DIAPH1, TIRAP, HMGB1, EGR1, STAT3

Caption: RAGE pathway and its effects. Upon binding its ligands, RAGE activates Ras/MEK/ERK, p38/MAPK, JAK/STAT, PI3K/AKT, and Cdc42/Rac1 signaling pathways, along with NADPH oxidase through adaptor proteins such as DIAPH1, DAP10, and TIRAP. These downstream pathways subsequently activate transcription factors such as NF-κB, AP1, Egr1, and STAT3, driving gene expression and triggering a cascade of effects, including inflammation, cell migration, proliferation, senescence, death, and carcinogenesis. Moreover, activation of the RAGE pathway enhances the expression of RAGE itself and several of its ligands, like AGEs and HMGB1, creating a positive feedback loop that further amplifies RAGE signaling. This figure was created in https://BioRender.com
